Ligand: peb
Organism: Drosophila melanogaster

Receptors in cell-cell communication lists:
peb: listed by FlyPhoneDB2; other; high rank; annotation